4alpha-methyl ergosta-8,14,25(27)-trienol (cpd45868) in ModelSEED biochemistry

formula C29H46O, charge 0, mass 410.682; SMILES C=C(C)[C@@H](C)CC[C@@H](C)[C@H]1CC=C2C3=C(CC[C@@]21C)[C@@]1(C)CC[C@H](O)[C@@H](C)[C@@H]1CC3; InChIKey XMACHBCVXCCTCF-BKFTWGLRSA-N

MetaCyc CPD-22139

Formed in:
- NADP + 4alpha-methyl ergosta-8,25(27)-dienol <=> NADPH + H+ + 4alpha-methyl ergosta-8,14,25(27)-trienol (rxn57074)
- 3 O2 + 3 Reduced flavin + 4alpha, 14alpha-dimethyl ergosta-8,25(27)-dienol <=> 4 H2O + Formate + 4 H+ + 3 Flavin + 4alpha-methyl ergosta-8,14,25(27)-trienol (rxn58395)